# AM2201
Type: synthetic organic

Targets:
1. CB1 receptor [Cnr1] (agonist; pKi 9.0; rat)
2. CB1 receptor [CNR1] (agonist; pEC50 7.4; human; PMID 25921407)
3. CB2 receptor [Cnr2] (agonist; pKi 8.6; mouse)
4. CB2 receptor [CNR2] (agonist; pEC50 7.2; human; PMID 25921407)